GNAI1-GPSM2-NUMA1 complex
Homo sapiens, CORUM

The authors propose that the trimeric NuMA-LGN-G-alpha complex regulates the interaction of aster MTs with the cell cortex. They analyzed with a FRET biosensor that LGN behaves as a conformational switch: in its closed state, the N and C termini interact, but NuMA or G-alpha-i can disrupt this association, allowing LGN to interact simultaneously with both proteins, resulting in their cortical localization.

Synonyms: NuMA-LGN-G-alpha-i-1 complex
Functions: mitotic cell cycle; centrosome cycle; spindle assembly; regulation of cell cycle
Cell line: HeLa cells
Purification: anti tag coimmunoprecipitation; pull down
Reference: PMID 15537540

Subunits (3):
- GPSM2 (G protein signaling modulator 2): G-protein-signaling modulator 2
- NUMA1 (nuclear mitotic apparatus protein 1): Nuclear mitotic apparatus protein 1
- GNAI1 (G protein subunit alpha i1): Guanine nucleotide-binding protein G(i) subunit alpha-1
